signal peptidase (PA1303)

Organism: Pseudomonas aeruginosa PAO1
Location: Cytoplasmic Membrane
General function: negative regulation of proteolysis, regulation of cell motility, negative regulation of lipid biosynthetic process, regulation of secondary metabolite biosynthetic process, proteolysis
Specific function: peptidase activity, serine-type peptidase activity